MNXR165300: sucrose-4-isovalerate-4-lauroyltransferase

Reaction: dodecanoyl-CoA (MNXM1092909) + 4-(3-methylbutanoyl)sucrose (MNXM683063) = 3-dodecanoyl-4-(3-methylbutanoyl)sucrose (MNXM683058) + CoA (MNXM727276)
Mass and charge balanced.
Compounds:
- dodecanoyl-CoA (MNXM1092909; chebi:57375), C33H54N7O17P3S, charge -4, SMILES CCCCCCCCCCCC(=O)SCCNC(=O)CCNC(=O)[C@H](O)C(C)(C)COP(=O)([O-])OP(=O)([O-])OC[C@H]1O[C@@H](N2C=NC3=C2N=CN=C3N)[C@H](O)[C@@H]1OP(=O)([O-])[O-]
- 4-(3-methylbutanoyl)sucrose (MNXM683063; metacycM:CPD-19018), C17H30O12, charge 0, SMILES CC(C)CC(=O)O[C@H]1[C@H](O)[C@@H](O)[C@@H](O[C@]2(CO)O[C@H](CO)[C@@H](O)[C@@H]2O)O[C@@H]1CO
- 3-dodecanoyl-4-(3-methylbutanoyl)sucrose (MNXM683058; metacycM:CPD-19027), C29H52O13, charge 0, SMILES CCCCCCCCCCCC(=O)O[C@@H]1[C@@H](O)[C@@H](O[C@]2(CO)O[C@H](CO)[C@@H](O)[C@@H]2O)O[C@H](CO)[C@H]1OC(=O)CC(C)C
- CoA (MNXM727276; chebi:57287), C21H32N7O16P3S, charge -4, SMILES CC(C)(COP(=O)([O-])OP(=O)([O-])OC[C@H]1O[C@@H](N2C=NC3=C2N=CN=C3N)[C@H](O)[C@@H]1OP(=O)([O-])[O-])[C@@H](O)C(=O)NCCC(=O)NCCS
EC numbers: 2.3.1

The same reaction in each source database:
- MetaCyc RXN18C3-33 (sucrose-4-isovalerate-4-lauroyltransferase): 4-(3-methylbutanoyl)sucrose + lauroyl-CoA => 3-dodecanoyl-4-(3-methylbutanoyl)sucrose + coenzyme A
